SKOR2
Organism: Homo sapiens
Identifier: Q2VWA4
Protein name: SKI family transcriptional corepressor 2

Regulation collected from pathway and interaction resources:
- AR (Androgen receptor) regulates transcription of SKOR2 [HTRIdb; PMID 20610535]

Intercellular roles and location: intracellular